Amyxirubin B biosynthetic gene cluster from Amycolatopsis xylanica (MIBiG BGC0002751)

Organism: Amycolatopsis xylanica (NCBI taxon 589385)
Biosynthetic class: ribosomal, unmodified (precursor peptide amyA, core AWYIWW)
Locus: FNON01000005.1, positions 781463-782682. Evidence linking the locus to the compound: Heterologous expression
Annotation: completeness complete, quality questionable.

Compounds
- Amyxirubin B: SMILES O=C([C@@H]1C[C@]2(C3=CC4=C5C=C3)C6=C(C=CC=C6)N[C@@H]2[N@@]1C([C@H]([C@H](CC)C)NC([C@@](C7)([H])NC([C@@H](N)CC4=C[N@]5C8=CC7=CC=C8O)=O)=O)=O)N[C@H](C(O)=O)CC9=CNC%10=C9C=CC=C%10; structure evidence: NMR

Genes, in cluster order
- SAMN05421504_105684 (SDY48146.1): Cytochrome P450. predicted role: biosynthetic, additional; domains p450
- amyA

References: doi:10.1002/anie.202208361